(Gal)2 (GlcNAc)5 (Man)3 (Asn)1
KEGG glycan G10825

[Properties]
* Mass: 1826.7 (Asn)
* Composition: (Gal)2 (GlcNAc)5 (Man)3 (Asn)1
